Pathway figure: Exercise improves phosphatidylinositol-3,4,5-trisphosphate responsiveness of atypical protein kinase C and interacts with insulin signalling to peptide elongation in human skeletal muscle
Paper: Exercise improves phosphatidylinositol-3,4,5-trisphosphate responsiveness of atypical protein kinase C and interacts with insulin signalling to peptide elongation in human skeletal muscle. Christian Frøsig, et al. J Physiol. 2007 Aug 1;582(Pt 3):1289-1301. PMC2075270, F1
Candidate Homo sapiens genes, from OCR of the figure and alias matching: INS, IRS1, PI3, TSC1, MTOR, EEF2K, EEF2

Caption: Signalling through IRS-2 is suggested as an alternative pathway to signalling through IRS-1, allowing for exercise to interact with insulin signalling. Bold full circles show signalling improved by prior endurance exercise. Bold dashed circles show signalling not regulated by prior endurance exercise. Regular full circles show signalling components not investigated.
